Metabolic Contributions of Wnt Signaling: More Than Controlling Flight
Metabolic Contributions of Wnt Signaling: More Than Controlling Flight. Frederic Abou Azar, et al. Front Cell Dev Biol. 2021;9:709823. PMC8458764, F1

Overview of the canonical and non-canonical Wnt signaling pathways. (A) Following binding of Wnt to the Frizzled-LRP5/6 complex and the activation of the signaling pathway, the destruction complex (comprising of GSK-3β, CK-1, AXIN, and APC) is tethered to the plasma membrane, which permits β-catenin to accumulate and translocate to the nucleus, where it bind to TCF7L2 to activate downstream genes. (B,C) Wnts can also signal through non-canonical pathways to induce cell responses. (B) The Planar Cell Polarity pathway is activated upon Wnt binding to the Fz receptor. Dsh is subsequently activated, initiating the activites of Rho and Rac through Daam1. This leads to the eventual activation of ROCK and Jnk, which phosphorylates c-jun within the nucleus and allows it to initiate the transcription of target genes. (C) The Wnt/Ca2+ pathways is also activated by Fz; however, it is coupled to a G-protein, leading to intracellular Ca2+ release through PLC/IP3 activity. Ca2+ promotes the activity of CAMKII and Calcineurin to provoke the accumulation of the transcription factor NFAT in the nucleus. This figure was made with modified images from Servier Medical Art (Creative Commons Attribution 3.0 Unported License).

Automatic matches of the figure's words to Homo sapiens gene names (unchecked): LRP6, LRP5, CTNNB1, APC, TCF7L2, RHOA, RYK, CDC42, RAC1
Automatic matches of the figure's words to Mus musculus gene names (unchecked): Lrp6, Lrp5, Ctnnb1, Apc, Tcf7l2, Rhoa, Ryk, Cdc42, Rac1
